Organism: Homo sapiens

Components:
1. CRB2 (Protein crumbs homolog 2, UniProt Q5IJ48)
2. PALS1 (Protein PALS1, UniProt Q8N3R9)
3. PATJ (InaD-like protein, UniProt Q8NI35)

Disease: Retinal degeneration [MONDO:0004580]: Degeneration of the retina.
Evidence: biological system reconstruction evidence based on inference from background scientific knowledge used in manual assertion (ECO:0005547)
References: PMID 19625503, PMID 32411799, PMID 26404741

Complex: CRUMBS2-PALS1-PATJ cell polarity complex
Complex Portal accession: CPX-6180
Also called: CRUMBS complex

Evolutionarily conserved complex that acts as a key regulator of cell polarity and cell shape. It localizes at the subapical region (SAR) above the adherens junction of epithelial cells where it plays a major role in establishment, regulation, and maintenance of apical polarity and acts as an apical component of tight junctions. In addition to the core components (which are always found together), other proteins can associate with the complex, depending on the type and developmental stage of the cell, thus providing it with functional diversity and flexibility. Mutations in its components are associated with a variety of retinal degenerations.

Gene Ontology: apical junction complex (GO:0043296); establishment or maintenance of epithelial cell apical/basal polarity (GO:0045197); apical plasma membrane (GO:0016324)